URA1 (SGD:S000001699)
GO-CAM causal activity model. Organism: Saccharomyces cerevisiae S288C.

Annotated activities:
- URA1 has dihydroorotate dehydrogenase activity [PMID 1511880]
- URA1 acts in 'de novo' pyrimidine nucleobase biosynthetic process [PMID 4550660]
Other statements:
- URA1 (located in cytoplasm) [PMID 1409592]